Automatic matches of the figure's words to Homo sapiens gene names (unchecked): ADAM10, HEY, RBPJ, NTM

Caption: Canonical Notch signaling with points of intervention of current therapies. The interaction between Delta/Jagged-type ligands and Notch receptors leads to S2 cleavage on the extracellular site by “a disintegrin and metalloprotease” 10 (ADAM10) or ADAM17, which is followed by S3 cleavage by the γ-secretase–presenilin complex. The S3 cleavage gives rise to an intracellular Notch fragment (NICD) that translocates into the nucleus, where NICD binds to a protein complex containing recombination signal-binding protein Jκ (RBP-Jκ). This mediates the conversion of RBP-Jκ from a repressor to a transcriptional activator and is followed by the recruitment of the co-activator mastermind-like 1 (MAML1). These events lead to the de-repression of transcription of hairy/enhancer of split (Hes) and Hey. Several stages of the Notch signaling pathway are prone to pharmacological intervention and are labeled in the figure. Gamma-secretase inhibitors and blocking antibodies are already in clinical trials and decoys have been tested in animal models. Peptide inhibitors represent potential future treatment modalities. NECD, Notch extracellular domain; NTM, Notch transmembrane domain.
Paper: Notching on Cancer’s Door: Notch Signaling in Brain Tumors. Marcin Teodorczyk, et al. Front Oncol. 2014;4:341. PMC4283135, F1
Pathway figure: Canonical Notch signaling with points of intervention of current therapies
